Organism: Homo sapiens
Source: CollecTRI2
Regulator class: candidate transcription cofactor
Content: signed links from curated resources and from text mining of abstracts (ExTRI2); counts in brackets are statements of an increase or a decrease

Activated targets (19):
- ACTA1 (actin alpha 1, skeletal muscle): ExTRI2 (5 up, 1 down); PMID 28316163, 29174387, 21920670
- ACTA2 (actin alpha 2, smooth muscle): ExTRI2; PMID 30463065
- AURKA (aurora kinase A): ExTRI2 (3 up, 0 down); PMID 20825672
- CDK4 (cyclin dependent kinase 4): ExTRI2; PMID 25191523
- CDKN1A (cyclin dependent kinase inhibitor 1A): ExTRI2 (2 up, 1 down); PMID 18181147, 15574587, 25191523
- CNKSR2 (connector enhancer of kinase suppressor of Ras 2): ExTRI2 (3 up, 0 down); PMID 29534682
- COL2A1 (collagen type II alpha 1 chain): ExTRI2 (2 up, 0 down); PMID 28387615, 18052755
- CTNNB1 (catenin beta 1): ExTRI2 (8 up, 0 down); PMID 18052755, 33168412, 19481076, 20858899
- EGFR (epidermal growth factor receptor): ExTRI2 (6 up, 0 down); PMID 21750651, 32669362
- EPAS1 (endothelial PAS domain protein 1): ExTRI2; PMID 35938691
- FN1 (fibronectin 1): ExTRI2; PMID 18353873
- HIF1A (hypoxia inducible factor 1 subunit alpha): ExTRI2 (3 up, 4 down); PMID 34611473, 33722608, 36950834
- HNF4A (hepatocyte nuclear factor 4 alpha): ExTRI2; PMID 20858899
- KRAS (KRas proto-oncogene, GTPase): ExTRI2 (5 up, 0 down); PMID 24709419
- MAPK8 (mitogen-activated protein kinase 8): ExTRI2; PMID 18671942
- MITF (melanocyte inducing transcription factor): ExTRI2 (2 up, 0 down); PMID 23250956
- NEDD9 (neural precursor cell expressed, developmentally down-regulated 9): ExTRI2 (2 up, 0 down); PMID 20825672
- PAX3 (paired box 3): ExTRI2; PMID 23250956
- SMAD3 (SMAD family member 3): ExTRI2 (2 up, 0 down); PMID 30463065, 36950834, 24500776

Repressed targets (61):
- ARG1 (arginase 1): ExTRI2; PMID 25612247, 32306719
- AXIN1 (axin 1): ExTRI2 (0 up, 2 down); PMID 20858899
- CASP3 (caspase 3): ExTRI2; PMID 37861000
- CCN2 (cellular communication network factor 2): ExTRI2 (1 up, 2 down); PMID 29100790, 28387615
- CCND1 (cyclin D1): ExTRI2; PMID 21953463
- CDH1 (cadherin 1): ExTRI2 (0 up, 2 down); PMID 18353873, 29174387
- DAZAP2 (DAZ associated protein 2): ExTRI2; PMID 25681341
- DCDC2 (doublecortin domain containing 2): ExTRI2; PMID 37861000
- DCTN6 (dynactin subunit 6): ExTRI2; PMID 25191523
- EFNB1 (ephrin B1): ExTRI2; PMID 23475958
- EPCAM (epithelial cell adhesion molecule): ExTRI2; PMID 35361871
- ERBB2 (erb-b2 receptor tyrosine kinase 2): ExTRI2; PMID 35864174
- EZH2 (enhancer of zeste 2 polycomb repressive complex 2 subunit): ExTRI2; PMID 32103168, 30158520
- FUBP1 (far upstream element binding protein 1): ExTRI2 (0 up, 2 down); PMID 34288405
- GJA1 (gap junction protein alpha 1): ExTRI2 (1 up, 1 down); PMID 22623726
- GLA (galactosidase alpha): ExTRI2 (0 up, 2 down); PMID 17978583
- GSTP1 (glutathione S-transferase pi 1): ExTRI2; PMID 38016474
- HSPB2 (heat shock protein family B (small) member 2): ExTRI2 (0 up, 3 down); PMID 27136586, 21967197
- ID1 (inhibitor of DNA binding 1): ExTRI2 (0 up, 2 down); PMID 33990575
- IFNB1 (interferon beta 1): ExTRI2; PMID 24729608
- IL17RE (interleukin 17 receptor E): ExTRI2; PMID 25681341
- IL18 (interleukin 18): ExTRI2; PMID 37861000
- IL1B (interleukin 1 beta): ExTRI2; PMID 37861000
- KIF11 (kinesin family member 11): ExTRI2; PMID 35692762
- KLF5 (KLF transcription factor 5): ExTRI2, TRRUST (1 up, 6 down); PMID 21953463, 34035464
- LMNA (lamin A/C): ExTRI2 (0 up, 2 down); PMID 29405587
- MIR204 (microRNA 204): ExTRI2 (0 up, 2 down); PMID 28377507
- MIR300 (microRNA 300): ExTRI2; PMID 37273781
- MLXIPL (MLX interacting protein like): ExTRI2 (2 up, 4 down); PMID 35538534, 31409643
- MYC (MYC proto-oncogene, bHLH transcription factor): ExTRI2 (1 up, 3 down); PMID 24121673, 34545207
- NKX2-2 (NK2 homeobox 2): ExTRI2; PMID 30680064
- NLRP3 (NLR family pyrin domain containing 3): ExTRI2; PMID 37861000
- PDGFA (platelet derived growth factor subunit A): ExTRI2 (0 up, 2 down); PMID 21953463
- PRICKLE1 (prickle planar cell polarity protein 1): ExTRI2; PMID 32392721
- PTTG1 (PTTG1 regulator of sister chromatid separation, securin): ExTRI2 (1 up, 1 down); PMID 18852296
- PTX3 (pentraxin 3): ExTRI2; PMID 33547700
- RACK1 (receptor for activated C kinase 1): ExTRI2; PMID 37828084
- RUNX2 (RUNX family transcription factor 2): ExTRI2 (0 up, 5 down); PMID 33090007, 16373342, 24961731, 28377507
- SENP1 (SUMO specific peptidase 1): ExTRI2 (2 up, 2 down); PMID 34545207
- SIK1 (salt inducible kinase 1): ExTRI2; PMID 22378783
- SIRT1 (sirtuin 1): ExTRI2; PMID 32361710
- SKI (SKI proto-oncogene): ExTRI2; PMID 18353873
- SKIL (SKI like proto-oncogene): ExTRI2 (0 up, 6 down); PMID 26743567, 18353873, 16625151, 16959829
- SMAD1 (SMAD family member 1): ExTRI2; PMID 11016919
- SMAD2 (SMAD family member 2): ExTRI2 (2 up, 10 down); PMID 35379779, 18353873, 11016919, 25170969, 24554769, 24500776, 17054587, 14507671 and 4 more
- SMAD4 (SMAD family member 4): ExTRI2; PMID 11016919
- SMAD7 (SMAD family member 7): ExTRI2 (1 up, 8 down); PMID 35090322, 22624557, 33436154, 32004504, 28381482
- SMURF1 (SMAD specific E3 ubiquitin protein ligase 1): ExTRI2; PMID 18927080
- SNAI1 (snail family transcriptional repressor 1): ExTRI2; PMID 31491459, 34267179
- SOX9 (SRY-box transcription factor 9): ExTRI2; PMID 33090007
- SP7 (Sp7 transcription factor): ExTRI2; PMID 28377507
- TGFB1 (transforming growth factor beta 1): ExTRI2 (1 up, 2 down); PMID 30463065, 32733916, 38102334
- TGFBR1 (transforming growth factor beta receptor 1): ExTRI2 (0 up, 9 down); PMID 33815059, 22624557, 19255252, 33090007, 22706160, 31304624, 33099540, 21898545
- TGFBR2 (transforming growth factor beta receptor 2): ExTRI2 (0 up, 2 down); PMID 20073064, 22333948
- TNFSF11 (TNF superfamily member 11): ExTRI2 (1 up, 1 down); PMID 28216630, 24934156
- TP53 (tumor protein p53): ExTRI2; PMID 24803334
- TRIM28 (tripartite motif containing 28): ExTRI2 (1 up, 3 down); PMID 35406379
- TTC3 (tetratricopeptide repeat domain 3): ExTRI2; PMID 30696809
- VEGFA (vascular endothelial growth factor A): ExTRI2; PMID 34267179
- YY1 (YY1 transcription factor): ExTRI2 (0 up, 8 down); PMID 34545207, 36732429, 24803334, 34267179
- ZFYVE9 (zinc finger FYVE-type containing 9): ExTRI2 (0 up, 3 down); PMID 32283253

Targets with no sign in the literature, given a negative sign by the database's default rules (16):
- ADAR (adenosine deaminase RNA specific): ExTRI2; PMID 35403872
- BMP1 (bone morphogenetic protein 1): ExTRI2; PMID 21402695
- CDKN2A (cyclin dependent kinase inhibitor 2A): ExTRI2; PMID 21933340
- H2AX (H2A.X variant histone): ExTRI2; PMID 31533041
- ID2 (inhibitor of DNA binding 2): ExTRI2; PMID 37497010
- IL17RB (interleukin 17 receptor B): ExTRI2; PMID 22070932
- PARP1 (poly(ADP-ribose) polymerase 1): ExTRI2; PMID 33734501, 32167680
- PRDM9 (PR/SET domain 9): ExTRI2; PMID 32103168
- RAP1B (RAP1B, member of RAS oncogene family): ExTRI2; PMID 17318188
- RNF11 (ring finger protein 11): ExTRI2; PMID 14562029
- RNF20 (ring finger protein 20): ExTRI2; PMID 32103168
- SATB1 (SATB homeobox 1): ExTRI2; PMID 30742943
- SNAI2 (snail family transcriptional repressor 2): ExTRI2; PMID 31491459
- STAMBP (STAM binding protein): ExTRI2; PMID 14755250
- TOP2A (DNA topoisomerase II alpha): ExTRI2; PMID 28611047
- TWIST1 (twist family bHLH transcription factor 1): ExTRI2; PMID 31491459

Regulator: SMURF2 (SMAD specific E3 ubiquitin protein ligase 2)
